MNXR150932: aldehyde dehydrogenase (NAD(+))

Reaction: NADH (MNXM10) + 4 H(+) (MNXM1) + (2R)-3-phosphoglycerate (MNXM727604) = glyceraldehyde 3-phosphate (MNXM1372044) + NAD(+) (MNXM8) + H2O (WATER)
Mass and charge balanced.
Compounds:
- NADH (MNXM10; chebi:57945), C21H27N7O14P2, charge -2, SMILES NC(=O)C1=CN([C@@H]2O[C@H](COP(=O)([O-])OP(=O)([O-])OC[C@H]3O[C@@H](N4C=NC5=C4N=CN=C5N)[C@H](O)[C@@H]3O)[C@@H](O)[C@H]2O)C=CC1
- H(+) (MNXM1; mnx:PROTON), H, charge 1, SMILES [H+]
- (2R)-3-phosphoglycerate (MNXM727604; chebi:58272), C3H4O7P, charge -3, SMILES O=C([O-])[C@H](O)COP(=O)([O-])[O-]
- glyceraldehyde 3-phosphate (MNXM1372044; chebi:17138), C3H7O6P, charge 0, SMILES O=CC(O)COP(=O)(O)O
- NAD(+) (MNXM8; chebi:57540), C21H26N7O14P2, charge -1, SMILES NC(=O)C1=CC=C[N+]([C@@H]2O[C@H](COP(=O)([O-])OP(=O)([O-])OC[C@H]3O[C@@H](N4C=NC5=C4N=CN=C5N)[C@H](O)[C@@H]3O)[C@@H](O)[C@H]2O)=C1
- H2O (WATER; mnx:WATER), H2O, charge 0, SMILES [H]O[H]
EC numbers: 1.2.1.3 (aldehyde dehydrogenase (NAD(+))); 1.2.1.9 (glyceraldehyde-3-phosphate dehydrogenase (NADP(+)))

The same reaction in each source database:
- SABIO-RK 12200: NAD+ + H2O + Glyceraldehyde 3-phosphate = Glycerate 3-phosphate + NADH + H+
